Organism: Homo sapiens
Source: Surfaceome, subclasses

Members (4):
1. SLC13A1, SLC13A2, SLC13A3, SLC13A4

Category: Other;SLC;SLC13